One subsystem of RECON1, a genome-scale metabolic model of Homo sapiens: 19 reactions and 6 genes.

- 3 CoA + 3 H2O + 3 NAD+ + Nervonyl coenzyme A + 3 O2 -> 3 Acetyl-CoA + 3 Hydrogen peroxide + 3 H+ + 3 NADH + Octadecenoyl-CoA (n-C18:1CoA) in the peroxisome/glyoxysome. Beta oxidation of long chain fatty acid, encoded by (EHHADH and ACOX1 and ACAA1) or (EHHADH and ACAA1 and ACOX1) or (ACAA1 and HSD17B4 and ACOX1) or (HSD17B4 and ACOX1 and ACAA1). MetaNetX MNXR99361.
- CoA + H2O + NAD+ + O2 + Tetracosatetraenoyl coenzyme A -> Acetyl-CoA + Adrenyl coenzyme A + Hydrogen peroxide + H+ + NADH in the peroxisome/glyoxysome. Beta oxidation of long chain fatty acid, encoded by (ACAA1 and EHHADH and ACOX1) or (ACAA1 and ACOX1 and HSD17B4) or (ACOX1 and HSD17B4 and ACAA1) or (ACAA1 and ACOX1 and EHHADH). MetaNetX MNXR99363.
- Adrenyl coenzyme A + CoA + H2O + NAD+ + O2 -> Acetyl-CoA + C20:4-CoA + Hydrogen peroxide + H+ + NADH in the peroxisome/glyoxysome. Beta oxidation of long chain fatty acid, encoded by (ACAA1 and HSD17B4 and ACOX1) or (EHHADH and ACOX1 and ACAA1) or (ACAA1 and ACOX1 and HSD17B4) or (EHHADH and ACOX1 and ACAA1). MetaNetX MNXR99350.
- CoA + H2O + NAD+ + O2 + Tetracosapentaenoyl coenzyme A, n-3 -> Acetyl-CoA + Clupanodonyl CoA + Hydrogen peroxide + H+ + NADH in the peroxisome/glyoxysome. Beta oxidation of long chain fatty acid, encoded by (ACAA1 and ACOX1 and HSD17B4) or (EHHADH and ACAA1 and ACOX1) or (ACOX1 and EHHADH and ACAA1) or (HSD17B4 and ACAA1 and ACOX1). MetaNetX MNXR99364.
- CoA + H2O + NAD+ + O2 + Tetracosapentaenoyl coenzyme A, n-6 -> Acetyl-CoA + Docosa-4,7,10,13,16-pentaenoyl coenzyme A + Hydrogen peroxide + H+ + NADH in the peroxisome/glyoxysome. Beta oxidation of long chain fatty acid, encoded by (ACAA1 and ACOX1 and EHHADH) or (HSD17B4 and ACOX1 and ACAA1) or (ACOX1 and EHHADH and ACAA1) or (ACOX1 and HSD17B4 and ACAA1). MetaNetX MNXR99365.
- 2 CoA + Docosa-4,7,10,13,16-pentaenoyl coenzyme A + 2 H2O + 2 NAD+ -> 2 Acetyl-CoA + 2 H+ + Gamma-linolenoyl-CoA + 2 NADH in the peroxisome/glyoxysome. Beta oxidation of long chain fatty acid, encoded by (ACAA1 and ACOX1 and HSD17B4) or (HSD17B4 and ACOX1 and ACAA1) or (EHHADH and ACOX1 and ACAA1) or (EHHADH and ACOX1 and ACAA1). MetaNetX MNXR99351.
- 5 CoA + 5 H2O + Gamma-linolenoyl-CoA + 5 NAD+ + 2 O2 -> 5 Acetyl-CoA + 2 Hydrogen peroxide + 5 H+ + 5 NADH + Octanoyl-CoA (n-C8:0CoA) in the peroxisome/glyoxysome. Beta oxidation of long chain fatty acid, encoded by (ACAA1 and ACOX1 and HSD17B4) or (ACAA1 and ACOX1 and HSD17B4) or (EHHADH and ACOX1 and ACAA1) or (EHHADH and ACOX1 and ACAA1). MetaNetX MNXR99326.
- CoA + Docosa-4,7,10,13,16-pentaenoyl coenzyme A + H2O + NAD+ + O2 -> Acetyl-CoA + Hydrogen peroxide + H+ + NADH + Timnodonyl coenzyme A in the peroxisome/glyoxysome. Beta oxidation of long chain fatty acid, encoded by (ACOX1 and ACAA1 and EHHADH) or (ACAA1 and ACOX1 and HSD17B4) or (ACAA1 and EHHADH and ACOX1) or (ACAA1 and HSD17B4 and ACOX1). MetaNetX MNXR99352.
- CoA + H2O + NAD+ + Timnodonyl coenzyme A -> Acetyl-CoA + H+ + NADH + Stearidonyl coenzyme A in the peroxisome/glyoxysome. Beta oxidation of long chain fatty acid, encoded by (ACOX1 and EHHADH and ACAA1) or (ACAA1 and ACOX1 and EHHADH) or (ACAA1 and HSD17B4 and ACOX1) or (HSD17B4 and ACAA1 and ACOX1). MetaNetX MNXR99344.
- 5 CoA + 5 H2O + 5 NAD+ + O2 + Stearidonyl coenzyme A -> 5 Acetyl-CoA + Hydrogen peroxide + 5 H+ + 5 NADH + Octanoyl-CoA (n-C8:0CoA) in the peroxisome/glyoxysome. Beta oxidation of long chain fatty acid, encoded by (ACAA1 and ACOX1 and HSD17B4) or (ACAA1 and ACOX1 and EHHADH) or (HSD17B4 and ACOX1 and ACAA1) or (ACAA1 and ACOX1 and EHHADH). MetaNetX MNXR99331.
- CoA + H2O + NAD+ + O2 + Tetracosahexaenoyl coenzyme A -> Acetyl-CoA + Cervonyl coenzyme A + Hydrogen peroxide + H+ + NADH in the peroxisome/glyoxysome. Beta oxidation of long chain fatty acid, encoded by (EHHADH and ACOX1 and ACAA1) or (HSD17B4 and ACOX1 and ACAA1) or (ACAA1 and ACOX1 and HSD17B4) or (EHHADH and ACOX1 and ACAA1). MetaNetX MNXR99366.
- Cervonyl coenzyme A + CoA + H2O + NAD+ -> Acetyl-CoA + H+ + NADH + Timnodonyl coenzyme A in the peroxisome/glyoxysome. Beta oxidation of long chain fatty acid, encoded by (HSD17B4 and ACOX1 and ACAA1) or (EHHADH and ACOX1 and ACAA1) or (ACAA1 and ACOX1 and EHHADH) or (HSD17B4 and ACOX1 and ACAA1). MetaNetX MNXR99356.
- CoA + H2O + Hexacosanoyl CoA n C260CoA + NAD+ + O2 -> Acetyl-CoA + Hydrogen peroxide + H+ + Lignocericyl coenzyme A + NADH in the peroxisome/glyoxysome. Beta oxidation of long chain fatty acid, encoded by (HSD17B4 and ACOX1 and ACAA1) or (ACOX1 and ACAA1 and HSD17B4) or (ACAA1 and EHHADH and ACOX1) or (EHHADH and ACOX1 and ACAA1). MetaNetX MNXR99367.
- 2 CoA + 2 H2O + Lignocericyl coenzyme A + 2 NAD+ + 2 O2 -> 2 Acetyl-CoA + Arachidyl coenzyme A + 2 Hydrogen peroxide + 2 H+ + 2 NADH in the peroxisome/glyoxysome. Beta oxidation of long chain fatty acid, encoded by (HSD17B4 and ACOX1 and ACAA1) or (ACAA1 and ACOX1 and EHHADH) or (ACOX1 and ACAA1 and EHHADH) or (ACAA1 and ACOX1 and HSD17B4). MetaNetX MNXR99359.
- Arachidyl coenzyme A + CoA + H2O + NAD+ + O2 -> Acetyl-CoA + Hydrogen peroxide + H+ + NADH + Stearoyl-CoA (n-C18:0CoA) in the peroxisome/glyoxysome. Beta oxidation of long chain fatty acid, encoded by (ACOX1 and ACAA1 and HSD17B4) or (ACAA1 and HSD17B4 and ACOX1) or (ACOX1 and EHHADH and ACAA1) or (EHHADH and ACAA1 and ACOX1). MetaNetX MNXR99337.
- CoA + H2O + NAD+ + O2 + Stearoyl-CoA (n-C18:0CoA) -> Acetyl-CoA + Hydrogen peroxide + H+ + NADH + Palmitoyl-CoA (n-C16:0CoA) in the peroxisome/glyoxysome. Beta oxidation of long chain fatty acid, encoded by (ACAA1 and EHHADH and ACOX1) or (HSD17B4 and ACOX1 and ACAA1) or (ACOX1 and ACAA1 and EHHADH) or (ACOX1 and HSD17B4 and ACAA1). MetaNetX MNXR99314.
- 4 CoA + 4 H2O + 4 NAD+ + 4 O2 + Palmitoyl-CoA (n-C16:0CoA) -> 4 Acetyl-CoA + 4 Hydrogen peroxide + 4 H+ + 4 NADH + Octanoyl-CoA (n-C8:0CoA) in the peroxisome/glyoxysome. Beta oxidation of long chain fatty acid, encoded by (ACOX1 and ACAA1 and HSD17B4) or (ACOX1 and EHHADH and ACAA1) or (EHHADH and ACAA1 and ACOX1) or (ACAA1 and ACOX1 and HSD17B4). MetaNetX MNXR99298.
- 3 CoA + 3 H2O + 3 NAD+ + 2 O2 + Pristanoyl-CoA; 2,6,10,14-tetramethylpentadecanoyl-CoA -> Acetyl-CoA + 4,8 dimethylnonanoyl-CoA + 2 Hydrogen peroxide + 3 H+ + 3 NADH + 2 Propanoyl-CoA in the peroxisome/glyoxysome. Peroxisomal lumped long chain fatty acid oxidation, encoded by ACAA1 and ACOX3 and HSD17B4 and EHHADH. MetaNetX MNXR102497.
- 2-Oxoglutarate + O2 + Phytanoyl-CoA(4-) -> CO2 + 2-Hydroxyphytanoyl-CoA + Succinate in the peroxisome/glyoxysome. Phytanoyl-CoA dioxygenase, peroxisomal (EC 1.14.11.18), encoded by PHYH. MetaNetX MNXR102651.

Subsystem: Fatty acid oxidation, peroxisome